Caption: Integrated view of the role of SUMO in the Ran Signalling pathway. Ingenuity analysis of proteins that have been identified (in gray) in recent studies: KPNB1, CSE1L, TNPO1, RANBP2, RAN, XPO1, and RANGAP1 ( and Supplementary Table 1) by mass spectrometry using His-6-SUMO-tagged.
Paper: Strategies to Identify Recognition Signals and Targets of SUMOylation. Elisa Da Silva-Ferrada, et al. Biochem Res Int. 2012;2012:875148. PMC3395311, F5
Pathway figure: Integrated view of the role of SUMO in the Ran Signalling pathway
